MNXR155108: CDP-diacylglycerol synthase(18:2(9Z,12Z)/16:1(9Z))

Reaction: CDP-1,2-diacyl-sn-glycerol(18:2(9Z,12Z)/16:1(9Z)) (MNXM1092664) + diphosphate (MNXM11) = 1-9,12-octadecadienoyl-2-9-hexadecenoyl-sn-glycerol-3-phosphate (MNXM1093563) + CTP (MNXM1103718)
Not balanced or not checked.

The same reaction in each source database:
- BiGG CDPDAGS_LNA_HDE_c (CDP-diacylglycerol synthase(18:2(9Z,12Z)/16:1(9Z))): Diphosphate + CDP-1,2-diacyl-sn-glycerol(18:2(9Z,12Z)/16:1(9Z)) = CTP C9H12N3O14P3 + H+ + 1-9,12-octadecadienoyl-2-9-hexadecenoyl-sn-glycerol-3-phosphate
